Trafficking of GluR2-containing AMPA receptors
Signed pathway graph from Reactome. Organism: Homo sapiens.

- ATP activates or gives rise to (+) AP2 complex; PICK1; ADP; GRIP1/GRIP2; phosphate
- AP2 complex activates or gives rise to (+) AP2 complex; PICK1; ADP; GRIP1/GRIP2; phosphate
- GRIP1/GRIP2 activates or gives rise to (+) AP2 complex; PICK1; ADP; GRIP1/GRIP2; phosphate
- PICK1 activates or gives rise to (+) AP2 complex; PICK1; ADP; GRIP1/GRIP2; phosphate
- phosphate activates or gives rise to (+) PICK1; ADP; GRIP1/GRIP2

Genes (3): GRIP1, GRIP2, PICK1